Ethanol (part 10 of 16)
Mus musculus, Comparative Toxicogenomics Database, MeSH D000431

- Betaine inhibits the reaction [Ethanol results in decreased methylation of PPP2CA protein] (PMID 32492475)
- Ethanol affects the expression of and affects the splicing of PPP2CA mRNA (PMID 30319688)
- Ethanol affects the expression of and affects the splicing of PPP2R2B mRNA (PMID 30319688)
- Ethanol affects the expression of and affects the splicing of PPP6R1 mRNA (PMID 30319688)
- Ethanol affects the expression of and affects the splicing of PRDX6 mRNA (PMID 30319688)
- Ethanol affects the expression of and affects the splicing of PREX1 mRNA (PMID 30319688)
- [Carbon Tetrachloride co-treated with Ethanol] results in increased expression of PRG2 mRNA (PMID 30517762)
- 4-hydroxy-3-(4-(2-hydroxyphenyl)phenyl)-6-oxo-7H-thieno(2,3-b)pyridine-5-carbonitrile promotes the reaction [Ethanol results in increased phosphorylation of PRKAA1 protein] (PMID 39521100)
- dorsomorphin inhibits the reaction [Ethanol results in increased phosphorylation of PRKAA1 protein] (PMID 39521100)
- [Ethanol co-treated with PRKAA2 protein] affects the expression of PRKAA1 protein (PMID 23448468)
- 4-hydroxy-3-(4-(2-hydroxyphenyl)phenyl)-6-oxo-7H-thieno(2,3-b)pyridine-5-carbonitrile promotes the reaction [Ethanol results in increased phosphorylation of PRKAA2 protein] (PMID 39521100)
- dorsomorphin inhibits the reaction [Ethanol results in increased phosphorylation of PRKAA2 protein] (PMID 39521100)
- PRKAA2 protein affects the reaction [Ethanol results in increased expression of ULK1 protein] (PMID 23448468)
- PRKAA2 protein affects the reaction [Ethanol results in increased phosphorylation of RPTOR protein] (PMID 23448468)
- Ethanol affects the expression of and affects the splicing of PRKACA mRNA (PMID 30319688)
- Ethanol affects the expression of and affects the splicing of PRKAR1A mRNA (PMID 30319688)
- Ethanol results in increased expression of and results in increased activity of PRKCB protein (PMID 22497828)
- Ethanol affects the expression of and affects the splicing of PRKCZ mRNA (PMID 30319688)
- Ethanol affects the expression of and affects the splicing of PRKG2 mRNA (PMID 30319688)
- Ethanol affects the expression of and affects the splicing of PRRC2B mRNA (PMID 30319688)
- Ethanol affects the expression of and affects the splicing of PRRT1 mRNA (PMID 30319688)
- Ethanol affects the expression of and affects the splicing of PSAP mRNA (PMID 30319688)
- Ethanol affects the expression of and affects the splicing of PSAT1 mRNA (PMID 30319688)
- Ethanol affects the expression of and affects the splicing of PSD mRNA (PMID 30319688)
- Ethanol affects the expression of and affects the splicing of PSD3 mRNA (PMID 30319688)
- Ethanol affects the expression of and affects the splicing of PSMC6 mRNA (PMID 30319688)
- Ethanol affects the expression of and affects the splicing of PSMD1 mRNA (PMID 30319688)
- Ethanol affects the expression of and affects the splicing of PSMD11 mRNA (PMID 30319688)
- Ethanol affects the expression of and affects the splicing of PSMD5 mRNA (PMID 30319688)
- [Carbon Tetrachloride co-treated with Ethanol] results in increased expression of PSTPIP1 mRNA (PMID 30517762)
- [Carbon Tetrachloride co-treated with Ethanol] results in increased expression of PTAFR mRNA (PMID 30517762)
- [Carbon Tetrachloride co-treated with Ethanol] results in increased expression of PTGIS mRNA (PMID 30517762)
- costunolide inhibits the reaction [Ethanol results in increased expression of PTGS2 protein] (PMID 26970604)
- dehydrocostus lactone inhibits the reaction [Ethanol results in increased expression of PTGS2 protein] (PMID 26970604)
- diallyl disulfide inhibits the reaction [[Ethanol co-treated with Lipopolysaccharides] results in increased expression of PTGS2 protein] (PMID 35526736)
- diallyl disulfide inhibits the reaction [Ethanol results in increased expression of PTGS2 protein] (PMID 35526736)
- [Ethanol co-treated with High Fructose Corn Syrup co-treated with lard] results in increased expression of PTGS2 protein (PMID 37054933)
- [Ethanol co-treated with Lipopolysaccharides] results in increased expression of PTGS2 protein (PMID 35526736)
- [Ethanol co-treated with Thioacetamide] results in increased expression of PTGS2 mRNA (PMID 21863215)
- ferrostatin-1 inhibits the reaction [Ethanol results in increased expression of PTGS2 mRNA] (PMID 34864093)
- ferrostatin-1 inhibits the reaction [Ethanol results in increased expression of PTGS2 protein] (PMID 34864093)
- [lard co-treated with Ethanol co-treated with High Fructose Corn Syrup] results in increased expression of PTGS2 protein (PMID 37023972)
- m-trifluoromethyl-diphenyl diselenide inhibits the reaction [[Ethanol co-treated with High Fructose Corn Syrup co-treated with lard] results in increased expression of PTGS2 protein] (PMID 37054933)
- m-trifluoromethyl-diphenyl diselenide inhibits the reaction [[lard co-treated with Ethanol co-treated with High Fructose Corn Syrup] results in increased expression of PTGS2 protein] (PMID 37023972)
- Omeprazole inhibits the reaction [Ethanol results in increased expression of PTGS2 protein] (PMID 26970604)
- [sodium arsenite co-treated with Ethanol] results in increased expression of PTGS2 protein (PMID 26220687)
- TLR4 gene mutant form inhibits the reaction [Ethanol results in increased expression of PTGS2 protein] (PMID 23500890)
- Ethanol affects the expression of and affects the splicing of PTN mRNA (PMID 30319688)
- [Ethanol co-treated with Lipopolysaccharides] results in increased expression of PTPN1 mRNA (PMID 31711802)
- [Ethanol co-treated with Lipopolysaccharides] results in increased expression of PTPN1 protein (PMID 31711802)
- PTPN1 protein promotes the reaction [[Ethanol co-treated with Lipopolysaccharides] results in increased expression of TNF mRNA] (PMID 31711802)
- PTPN1 protein promotes the reaction [[Ethanol co-treated with Lipopolysaccharides] results in increased expression of TNF protein] (PMID 31711802)
- PTPN1 protein promotes the reaction [[Ethanol co-treated with Lipopolysaccharides] results in increased phosphorylation of RELA protein] (PMID 31711802)
- Ethanol affects the expression of and affects the splicing of PTPRD mRNA (PMID 30319688)
- Ethanol affects the expression of and affects the splicing of PTPRN2 mRNA (PMID 30319688)
- Ethanol affects the expression of and affects the splicing of PTPRZ1 mRNA (PMID 30319688)
- Ethanol affects the expression of and affects the splicing of PUM2 mRNA (PMID 30319688)
- allyl sulfide inhibits the reaction [[ethylene dichloride co-treated with Ethanol] results in increased expression of PYCARD protein] (PMID 37150348)
- [Carbon Tetrachloride co-treated with Ethanol] results in increased expression of PYCARD mRNA (PMID 30517762)
- diallyl disulfide inhibits the reaction [[Ethanol co-treated with Lipopolysaccharides] results in increased expression of PYCARD protein] (PMID 35526736)
- diallyl disulfide inhibits the reaction [Ethanol results in increased expression of PYCARD protein] (PMID 35526736)
- [Ethanol co-treated with Lipopolysaccharides] results in increased expression of PYCARD protein (PMID 35526736)
- [ethylene dichloride co-treated with Ethanol] results in increased expression of PYCARD protein (PMID 37150348)
- Ethanol affects the expression of and affects the splicing of PYGB mRNA (PMID 30319688)
- Ethanol affects the expression of and affects the splicing of QKI mRNA (PMID 30319688)
- Ethanol affects the expression of and affects the splicing of R3HDM2 mRNA (PMID 30319688)
- Ethanol affects the expression of and affects the splicing of RAB11B mRNA (PMID 30319688)
- Ethanol affects the expression of and affects the splicing of RAB11FIP3 mRNA (PMID 30319688)
- Ethanol affects the expression of and affects the splicing of RAB11FIP4 mRNA (PMID 30319688)
- Ethanol affects the expression of and affects the splicing of RAB12 mRNA (PMID 30319688)
- Ethanol affects the expression of and affects the splicing of RAB14 mRNA (PMID 30319688)
- Ethanol affects the expression of and affects the splicing of RAB15 mRNA (PMID 30319688)
- Ethanol affects the expression of and affects the splicing of RAB21 mRNA (PMID 30319688)
- Ethanol affects the expression of and affects the splicing of RAB6A mRNA (PMID 30319688)
- Ethanol affects the expression of and affects the splicing of RAB6B mRNA (PMID 30319688)
- Ethanol affects the expression of and affects the splicing of RAB7 mRNA (PMID 30319688)
- Ethanol affects the expression of and affects the splicing of RABEP1 mRNA (PMID 30319688)
- Ethanol affects the expression of and affects the splicing of RABGAP1 mRNA (PMID 30319688)
- Rimonabant inhibits the reaction [Ethanol results in decreased expression of RAC1 protein] (PMID 30143782)
- Roscovitine inhibits the reaction [Ethanol results in decreased expression of RAC1 mRNA] (PMID 30143782)
- Roscovitine inhibits the reaction [Ethanol results in decreased expression of RAC1 protein] (PMID 30143782)
- Ethanol affects the expression of and affects the splicing of RALGDS mRNA (PMID 30319688)
- Ethanol affects the expression of and affects the splicing of RAP1B mRNA (PMID 30319688)
- Ethanol affects the expression of and affects the splicing of RAP1GAP2 mRNA (PMID 30319688)
- Ethanol affects the expression of and affects the splicing of RAPGEF4 mRNA (PMID 30319688)
- [Carbon Tetrachloride co-treated with Ethanol] results in increased expression of RASA3 mRNA (PMID 30517762)
- [Carbon Tetrachloride co-treated with Ethanol] results in increased expression of RASAL1 mRNA (PMID 30517762)
- Ethanol affects the expression of and affects the splicing of RASGEF1A mRNA (PMID 30319688)
- [Carbon Tetrachloride co-treated with Ethanol] results in increased expression of RASSF1 mRNA (PMID 30517762)
- Ethanol affects the expression of and affects the splicing of RBM10 mRNA (PMID 30319688)
- Ethanol affects the expression of and affects the splicing of RCAN2 mRNA (PMID 30319688)
- Ethanol affects the expression of and affects the splicing of RDH11 mRNA (PMID 30319688)
- chelerythrine inhibits the reaction [Ethanol results in increased expression of RELA protein] (PMID 24300194)
- Cimetidine inhibits the reaction [Ethanol results in increased expression of RELA protein] (PMID 24300194)
- diallyl disulfide inhibits the reaction [[Ethanol co-treated with Lipopolysaccharides] results in increased expression of RELA protein modified form] (PMID 35526736)
- diallyl disulfide inhibits the reaction [Ethanol results in increased expression of RELA protein] (PMID 35526736)
- diallyl disulfide inhibits the reaction [Ethanol results in increased expression of RELA protein modified form] (PMID 35526736)
- [Ethanol co-treated with Lipopolysaccharides] results in increased expression of RELA protein modified form (PMID 35526736)
- [Ethanol co-treated with Lipopolysaccharides] results in increased phosphorylation of RELA protein (PMID 31711802)
- Ethanol results in decreased expression of and results in decreased activity of RELA protein (PMID 16317704)
- friedelin inhibits the reaction [Ethanol results in increased expression of RELA protein] (PMID 37939858)
- Pentoxifylline inhibits the reaction and results in decreased activity of Ethanol inhibits the reaction and results in decreased activity of RELA protein (PMID 16317704)
- rhoifolin inhibits the reaction [Ethanol results in increased phosphorylation of RELA protein] (PMID 35685625)
- tetramethylpyrazine inhibits the reaction [Ethanol results in increased expression of RELA protein] (PMID 27837167)
- Vitamin E inhibits the reaction [Ethanol results in increased expression of RELA mRNA] (PMID 20067348)
- Ethanol affects the expression of and affects the splicing of RELCH mRNA (PMID 30319688)
- Ethanol affects the expression of and affects the splicing of RERE mRNA (PMID 30319688)
- [Carbon Tetrachloride co-treated with Ethanol] results in increased expression of RGCC mRNA (PMID 30517762)
- Ethanol affects the expression of and affects the splicing of RGL1 mRNA (PMID 30319688)
- [Carbon Tetrachloride co-treated with Ethanol] results in increased expression of RGS10 mRNA (PMID 30517762)
- [Carbon Tetrachloride co-treated with Ethanol] results in increased expression of RGS5 mRNA (PMID 30517762)
- Ethanol affects the expression of and affects the splicing of RHOBTB2 mRNA (PMID 30319688)
- Ethanol affects the expression of and affects the splicing of RHOT2 mRNA (PMID 30319688)
- Ethanol affects the expression of and affects the splicing of RILPL1 mRNA (PMID 30319688)
- 3-methyladenine inhibits the reaction [Ethanol results in increased expression of RIPK1 protein] (PMID 37898230)
- 4-O-methylhonokiol inhibits the reaction [[Ethanol co-treated with Carbon Tetrachloride] results in decreased expression of RIPK1 mRNA] (PMID 28689299)
- [Ethanol co-treated with Carbon Tetrachloride] results in decreased expression of RIPK1 mRNA (PMID 28689299)
- RIPK1 protein results in increased susceptibility to Ethanol (PMID 37898230)
- 3-methyladenine inhibits the reaction [Ethanol results in increased expression of RIPK3 protein] (PMID 37898230)
- cobaltiprotoporphyrin inhibits the reaction [Ethanol results in increased expression of RIPK3 protein] (PMID 24946281)
- RIPK3 protein affects the reaction [Ethanol results in increased expression of TNF protein] (PMID 26769846)
- RIPK3 protein results in increased susceptibility to Ethanol (PMID 37898230)
- sodium boranocarbonate inhibits the reaction [Ethanol results in increased expression of RIPK3 protein] (PMID 24946281)
- Ethanol affects the expression of and affects the splicing of RMDN3 mRNA (PMID 30319688)
- Ethanol affects the expression of and affects the splicing of RNF141 mRNA (PMID 30319688)
- Ethanol affects the expression of and affects the splicing of RNF144A mRNA (PMID 30319688)
- Ethanol affects the expression of and affects the splicing of RNF168 mRNA (PMID 30319688)
- Ethanol affects the expression of and affects the splicing of RNF227 mRNA (PMID 30319688)
- Ethanol affects the expression of and affects the splicing of RNF4 mRNA (PMID 30319688)
- Ethanol affects the expression of and affects the splicing of RNF44 mRNA (PMID 30319688)
- [Carbon Tetrachloride co-treated with Ethanol] results in increased expression of ROCK2 mRNA (PMID 30517762)
- Ethanol affects the expression of and affects the splicing of RPA1 mRNA (PMID 30319688)
- Ethanol affects the expression of and affects the splicing of RPH3A mRNA (PMID 30319688)
- Ethanol affects the expression of and affects the splicing of RPL12 mRNA (PMID 30319688)
- Ethanol affects the expression of and affects the splicing of RPL13A mRNA (PMID 30319688)
- Ethanol affects the expression of and affects the splicing of RPL17 mRNA (PMID 30319688)
- Ethanol affects the expression of and affects the splicing of RPL19 mRNA (PMID 30319688)
- Ethanol affects the expression of and affects the splicing of RPL27A mRNA (PMID 30319688)
- Ethanol affects the expression of and affects the splicing of RPL3 mRNA (PMID 30319688)
- Ethanol affects the expression of and affects the splicing of RPL4 mRNA (PMID 30319688)
- Ethanol affects the expression of and affects the splicing of RPL7A mRNA (PMID 30319688)
- Ethanol affects the expression of and affects the splicing of RPL9 mRNA (PMID 30319688)
- Ethanol affects the expression of and affects the splicing of RPRD1A mRNA (PMID 30319688)
- Ethanol affects the expression of and affects the splicing of RPS15 mRNA (PMID 30319688)
- Ethanol affects the expression of and affects the splicing of RPS21 mRNA (PMID 30319688)
- [Carbon Tetrachloride co-treated with Ethanol] results in increased expression of RPS6KA1 mRNA (PMID 30517762)
- Ethanol affects the expression of and affects the splicing of RPS6KA2 mRNA (PMID 30319688)
- Ethanol results in decreased expression of and results in decreased phosphorylation of RPS6KB1 protein (PMID 39521100)
- RPS6KB1 protein inhibits the reaction [Ethanol results in increased expression of TP53 protein] (PMID 39521100)
- Sirolimus promotes the reaction [Ethanol results in decreased phosphorylation of RPS6KB1 protein] (PMID 39521100)
- Ethanol affects the expression of and affects the splicing of RPS6KC1 mRNA (PMID 30319688)
- dorsomorphin inhibits the reaction [Ethanol results in increased phosphorylation of RPTOR protein] (PMID 39521100)
- [Carbon Tetrachloride co-treated with Ethanol] results in increased expression of RTN1 mRNA (PMID 30517762)
- Ethanol affects the expression of and affects the splicing of RTN1 mRNA (PMID 30319688)
- [Carbon Tetrachloride co-treated with Ethanol] results in increased expression of RTN4 mRNA (PMID 30517762)
- Ethanol affects the expression of and affects the splicing of RTN4 mRNA (PMID 30319688)
- Ethanol affects the expression of and affects the splicing of RUNDC1 mRNA (PMID 30319688)
- [Genistein co-treated with Ethanol] results in increased expression of RUNX2 mRNA (PMID 24872432)
- [Genistein co-treated with Ethanol] results in increased expression of RUNX2 protein (PMID 24872432)
- Chlormethiazole affects the reaction [Ethanol affects the expression of RXRA mRNA] (PMID 24892905)
- Rosiglitazone inhibits the reaction [Ethanol results in decreased expression of RXRA mRNA] (PMID 20007851)
- RXRA gene mutant form results in increased susceptibility to Ethanol (PMID 16540368)
- [Carbon Tetrachloride co-treated with Ethanol] results in decreased expression of SAA2 mRNA (PMID 30517762)
- [Carbon Tetrachloride co-treated with Ethanol] results in decreased expression of SAA3 mRNA (PMID 30517762)
- Ethanol affects the expression of and affects the splicing of SAR1A mRNA (PMID 30319688)
- Ethanol affects the expression of and affects the splicing of SCAF1 mRNA (PMID 30319688)
- [5,7-dihydroxy-6-methoxy-2-phenylchromen-4-one co-treated with Ethanol] results in decreased expression of SCD protein (PMID 29476730)
- Ethanol inhibits the reaction [Fish Oils results in decreased expression of SCD1 mRNA] (PMID 18620774)
- gadolinium chloride promotes the reaction [Ethanol results in decreased expression of SCD1 protein] (PMID 28882574)
- Resveratrol inhibits the reaction [Ethanol results in increased expression of SCD1 mRNA] (PMID 18755807)
- [Zinc deficiency co-treated with Ethanol] affects the expression of SCD1 mRNA (PMID 24155903)
- Ethanol affects the expression of and affects the splicing of SCG5 mRNA (PMID 30319688)
- [Carbon Tetrachloride co-treated with Ethanol] results in decreased expression of SDC4 mRNA (PMID 30517762)
- Ethanol affects the expression of and affects the splicing of SDCBP mRNA (PMID 30319688)
- Ethanol affects the expression of and affects the splicing of SDHA mRNA (PMID 30319688)
- Ethanol affects the expression of and affects the splicing of SEC61A1 mRNA (PMID 30319688)
- Ethanol affects the expression of and affects the splicing of SEC62 mRNA (PMID 30319688)
- Ethanol affects the expression of and affects the splicing of SEL1L mRNA (PMID 30319688)
- Cannabidiol inhibits the reaction [Ethanol results in increased expression of SELE mRNA] (PMID 28935932)
- Cannabidiol inhibits the reaction [Ethanol results in increased expression of SELE protein] (PMID 28935932)
- Plant Extracts inhibits the reaction [Ethanol results in decreased expression of SELENOP mRNA] (PMID 18992320)
- Ethanol affects the expression of and affects the splicing of SENP2 mRNA (PMID 30319688)
- Ethanol affects the expression of and affects the splicing of SEP15 mRNA (PMID 30319688)
- Ethanol affects the expression of and affects the splicing of SERINC1 mRNA (PMID 30319688)
- Ethanol affects the expression of and affects the splicing of SERINC3 mRNA (PMID 30319688)
- [Carbon Tetrachloride co-treated with Ethanol] results in increased expression of SERPINI1 mRNA (PMID 30517762)
- Ethanol affects the expression of and affects the splicing of SERTAD2 mRNA (PMID 30319688)
- pterostilbene inhibits the reaction [Ethanol results in decreased expression of SESN2 protein] (PMID 34405320)
- SESN2 protein promotes the reaction [pterostilbene inhibits the reaction [Ethanol results in decreased expression of SESN2 protein]] (PMID 34405320)
- SESN2 protein promotes the reaction [pterostilbene inhibits the reaction [Ethanol results in increased expression of SQSTM1 protein]] (PMID 34405320)
- SESN2 protein promotes the reaction [pterostilbene inhibits the reaction [Ethanol results in increased secretion of TNF protein]] (PMID 34405320)
- Ethanol affects the expression of and affects the splicing of SF1 mRNA (PMID 30319688)
- Ethanol affects the expression of and affects the splicing of SFPQ mRNA (PMID 30319688)
- Ethanol results in increased phosphorylation of and results in increased activity of SGK1 protein (PMID 23991167)
- Ethanol affects the expression of and affects the splicing of SGSM1 mRNA (PMID 30319688)
- Ethanol affects the expression of and affects the splicing of SHANK1 mRNA (PMID 30319688)
- Ethanol affects the expression of and affects the splicing of SHANK2 mRNA (PMID 30319688)
- Ethanol affects the expression of and affects the splicing of SHISA7 mRNA (PMID 30319688)
- SIAH1 protein promotes the reaction [Ethanol results in increased expression of and results in increased phosphorylation of TP53 protein] (PMID 27270636)
- SIAH1 protein results in increased susceptibility to Ethanol (PMID 27270636)
- [Carbon Tetrachloride co-treated with Ethanol] results in increased expression of SIGLECF mRNA (PMID 30517762)
- Ethanol affects the expression of and affects the splicing of SIK3 mRNA (PMID 30319688)
- Ethanol affects the expression of and affects the splicing of SIPA1L1 mRNA (PMID 30319688)
- 5-aminoisoquinolinone inhibits the reaction [Ethanol results in decreased activity of SIRT1 protein] (PMID 27984176)
- 5-aminoisoquinolinone inhibits the reaction [Ethanol results in decreased expression of SIRT1 mRNA] (PMID 27984176)
- acanthoic acid inhibits the reaction [Ethanol results in decreased expression of SIRT1 protein] (PMID 28964808)
- Chlormethiazole inhibits the reaction [Ethanol results in decreased expression of SIRT1 protein] (PMID 24892905)
- Ethanol promotes the reaction [Resveratrol results in increased expression of SIRT1 protein] (PMID 18755807)
- [Ethanol results in decreased activity of SIRT1 protein] which results in increased acetylation of and results in increased localization of and results in increased activity of SREBF1 protein (PMID 18239056)
- Ethanol results in decreased expression of and results in decreased activity of SIRT1 protein (PMID 18755807, 27984176)
- N-(oxo-5,6-dihydrophenanthridin-2-yl)-N,N-dimethylacetamide hydrochloride inhibits the reaction [Ethanol results in decreased expression of and results in decreased activity of SIRT1 protein] (PMID 27984176)
- N-(oxo-5,6-dihydrophenanthridin-2-yl)-N,N-dimethylacetamide hydrochloride inhibits the reaction [Ethanol results in decreased expression of SIRT1 mRNA] (PMID 27984176)
- [Resveratrol co-treated with Ethanol] results in increased expression of SIRT1 mRNA (PMID 18755807)
- Resveratrol inhibits the reaction [Ethanol results in decreased activity of SIRT1 protein] (PMID 18755807)
- Resveratrol inhibits the reaction [Ethanol results in decreased expression of SIRT1 mRNA] (PMID 18755807)
- Rosiglitazone inhibits the reaction [Ethanol results in decreased expression of SIRT1 mRNA] (PMID 20007851)
- thymoquinone inhibits the reaction [Ethanol results in decreased expression of SIRT1 protein] (PMID 27688165)
- [Carbon Tetrachloride co-treated with Ethanol] results in increased expression of SLAMF9 mRNA (PMID 30517762)
- [Carbon Tetrachloride co-treated with Ethanol] results in increased expression of SLC11A1 mRNA (PMID 30517762)
- [Ethanol co-treated with Iron] results in increased expression of SLC11A2 mRNA (PMID 24569067)
- [Ethanol co-treated with Iron] results in increased expression of SLC11A2 protein (PMID 24569067)
- Quercetin inhibits the reaction [[Ethanol co-treated with Iron] results in increased expression of SLC11A2 mRNA] (PMID 24569067)
- Quercetin inhibits the reaction [[Ethanol co-treated with Iron] results in increased expression of SLC11A2 protein] (PMID 24569067)
- Quercetin inhibits the reaction [Ethanol results in increased expression of SLC11A2 mRNA] (PMID 24569067)
- Quercetin inhibits the reaction [Ethanol results in increased expression of SLC11A2 protein] (PMID 24569067)
- Vitamin E inhibits the reaction [Ethanol results in increased expression of SLC11A2 protein] (PMID 16737972)
- Ethanol affects the expression of and affects the splicing of SLC12A5 mRNA (PMID 30319688)
- Ethanol affects the expression of and affects the splicing of SLC1A1 mRNA (PMID 30319688)
- Ethanol affects the expression of and affects the splicing of SLC1A2 mRNA (PMID 30319688)
- [Carbon Tetrachloride co-treated with Ethanol] results in decreased expression of SLC22A4 mRNA (PMID 30517762)
- Ethanol affects the expression of and affects the splicing of SLC25A22 mRNA (PMID 30319688)
- Rosiglitazone inhibits the reaction [Ethanol results in decreased expression of SLC27A1 mRNA] (PMID 22173916)
- [Carbon Tetrachloride co-treated with Ethanol] results in decreased expression of SLC27A5 mRNA (PMID 30517762)
- SLC29A1 protein affects the susceptibility to Ethanol (PMID 21283641)
- [lard co-treated with Ethanol co-treated with High Fructose Corn Syrup] results in decreased expression of SLC2A14 protein (PMID 37023972)
- m-trifluoromethyl-diphenyl diselenide inhibits the reaction [[lard co-treated with Ethanol co-treated with High Fructose Corn Syrup] results in decreased expression of SLC2A14 protein] (PMID 37023972)
- [lard co-treated with Ethanol co-treated with High Fructose Corn Syrup] results in decreased expression of SLC2A2 protein (PMID 37023972)
- m-trifluoromethyl-diphenyl diselenide inhibits the reaction [[lard co-treated with Ethanol co-treated with High Fructose Corn Syrup] results in decreased expression of SLC2A2 protein] (PMID 37023972)
- Ethanol affects the expression of and affects the splicing of SLC36A4 mRNA (PMID 30319688)
- Ethanol affects the expression of and affects the splicing of SLC38A2 mRNA (PMID 30319688)
- Ethanol affects the expression of and affects the splicing of SLC39A10 mRNA (PMID 30319688)
- [Ethanol co-treated with Iron] results in increased expression of SLC39A14 mRNA (PMID 24569067)
- [Ethanol co-treated with Iron] results in increased expression of SLC39A14 protein (PMID 24569067)
- Quercetin inhibits the reaction [[Ethanol co-treated with Iron] results in increased expression of SLC39A14 mRNA] (PMID 24569067)
- Quercetin inhibits the reaction [[Ethanol co-treated with Iron] results in increased expression of SLC39A14 protein] (PMID 24569067)
- Quercetin inhibits the reaction [Ethanol results in increased expression of SLC39A14 mRNA] (PMID 24569067)
- Quercetin inhibits the reaction [Ethanol results in increased expression of SLC39A14 protein] (PMID 24569067)
- Ethanol affects the expression of and affects the splicing of SLC39A3 mRNA (PMID 30319688)
- Ethanol affects the expression of and affects the splicing of SLC40A1 mRNA (PMID 30319688)
- Ethanol affects the expression of and affects the splicing of SLC4A10 mRNA (PMID 30319688)
- Ethanol affects the expression of and affects the splicing of SLC4A3 mRNA (PMID 30319688)
- kaempferol inhibits the reaction [Ethanol results in decreased expression of SLC5A8 protein] (PMID 31785310)
- Ethanol promotes the reaction [[manganese chloride results in increased abundance of Manganese] which results in decreased expression of SLC6A3 protein] (PMID 34590183)
- Ethanol promotes the reaction [mephedrone results in decreased expression of SLC6A3 protein] (PMID 26747301)
- Ethanol promotes the reaction [mephedrone results in decreased expression of SLC6A4 protein] (PMID 26747301)
- [perfluorooctane sulfonic acid co-treated with Ethanol] results in increased expression of SLCO1A4 mRNA (PMID 40347464)
- [perfluorooctane sulfonic acid co-treated with Ethanol] results in increased expression of SLCO1B2 mRNA (PMID 40347464)
- Ethanol affects the expression of and affects the splicing of SLIT1 mRNA (PMID 30319688)
- [Carbon Tetrachloride co-treated with Ethanol] results in increased expression of SLPI mRNA (PMID 30517762)
- Ethanol inhibits the reaction [Iron Carbonyl Compounds results in increased expression of SMAD4 protein] (PMID 24746831)
- Quercetin affects the reaction [Ethanol affects the localization of SMAD4 protein] (PMID 24746831)
- Quercetin inhibits the reaction [Ethanol results in decreased expression of SMAD4 mRNA] (PMID 24746831)
- Quercetin inhibits the reaction [Ethanol results in decreased expression of SMAD4 protein] (PMID 24746831)
- Ethanol affects the expression of and affects the splicing of SMARCA2 mRNA (PMID 30319688)
- Ethanol affects the expression of and affects the splicing of SMARCA4 mRNA (PMID 30319688)
- Ethanol affects the expression of and affects the splicing of SMARCC2 mRNA (PMID 30319688)
- Ethanol affects the expression of and affects the splicing of SMIM14 mRNA (PMID 30319688)
- Ethanol affects the expression of and affects the splicing of SNAP91 mRNA (PMID 30319688)
- Ethanol affects the expression of and affects the splicing of SNAPIN mRNA (PMID 30319688)
- Ethanol affects the expression of and affects the splicing of SNPH mRNA (PMID 30319688)
- Ethanol affects the expression of and affects the splicing of SOBP mRNA (PMID 30319688)
